MNXR177283: RXN-8696.c

Reaction: H(+) + O2 + NADPH + (+)-piperitol = NADP(+) + (+)-sesamin + 2 H2O
Mass and charge balanced.
EC numbers: 1.14.13.-

The same reaction in each source database:
- ModelSEED rxn25078 (RXN-8696.c): NADPH + O2 + H+ + (+)-piperitol = 2 H2O + NADP + (+)-sesamin
